Category: Penile Neoplasms
Organism: Homo sapiens
Source: DisGeNet, disease

Members (4):
1. HRAS, KRAS, PIK3CA, TP53